Protein complexes predicted from mass spectrometry experiments, hu.MAP 3.0, confidence level 5 of 6 (1 is the highest)
Organism: Homo sapiens

Complex 10272.1: CLIC2, TPRN, OGFOD1, CLIC6, CLIC5, CLIC4
Complex 10273.1: IQGAP2, SUCLA2, AASS
Complex 10274.1: TP53I11, ADCY6, SLC19A2, SLC43A1, SLC22A5, ENDOD1, ATP5MC1, TSPAN8, SLC6A8, ATP8B2, EBP, PIGW, SLC43A2, TMEM161B, YIPF3, TMEM245, GPR35
Complex 10275.1: TET3, P78358, NUP54, CEP250, NUP58, NUP62CL
Complex 10276.1: TGFB1, LTBP3
Complex 10277.1: SLITRK5, SLC10A1, ZNF276, ANTXR1
Complex 10278.1: H1-5, IFI16, SND1, TMEM35B, H2BC13
Complex 10279.1: STIM1, MSMO1, CERS5, TMEM87A, SLC7A6, CERS4
Complex 10280.1: VAV1, KLK7, KPRP, PLBD1, MYCBPAP, ST8SIA1, CABS1
Complex 10281.1: SNN, PLS3, EZR, MSN, RDX, AARS1, PLS1, EFHD2, TES
Complex 10282.1: FGF17, ANKRD17, HOXD4, ANKHD1
Complex 10283.1: EFNA2, C1QL1, COL10A1, MGAT2, C1QL4
Complex 10284.1: UBE2D1, UBE2D3, UBE2D2, RNF25
Complex 10285.1: CTU2, RPUSD2, NEU4, CCDC120, CYTH4
Complex 10286.1: OAS2, ACACA, GIMAP8, THRSP, MID1IP1
Complex 10287.1: TNPO2, BTAF1, IPO8, PROM1, GSDME, RANBP6, CAND2, STK17B, IPO7, GYPB, PEPD, SPN, PTAFR, CD40, GPR183, PEX19, MTOR, EIF2B2, KNTC1, EIF2B5, EIF2B1, INTS3, BTNL9, THADA, BZW1, HEATR3, NOP9, COMTD1, DOLPP1, VPS8, SIGLECL1, MIGA1, CIP2A, GBF1, HOOK2, SAAL1, VSIG2, IPO9, XPO6, XPO4, XPO5, EPG5, EIF2B3, INIP, FAM114A2, DIAPH3, QPCTL, EIF2B4, XPO7, C3orf18, EXOG, TNPO3, BZW2
Complex 10288.1: TH, NFIC, ZBTB37, KDM3B, ZBTB34, DNAJC12
Complex 10289.1: AP1S2, AP1AR, POTEH, POTEG, POTEA, WDR87
Complex 10290.1: MPI, SCRN1, PIN1, LACTB2
Complex 10291.1: DEAF1, PTK2, PRKG1, CEP55, BSPRY, RNF135
Complex 10292.1: MAGEB2, CCNK, GTF2F2, CDK13, CDK12
Complex 10293.1: PITPNM1, OSBP, SLC22A15, OSBPL9, OSBPL11, VAPA
Complex 10294.1: UNG, COX7A2, COX6B1, UQCRFS1, LYRM7, NDUFAF7
Complex 10295.1: ACACB, OR52H1, THRSP, MID1IP1
Complex 10296.1: MATR3, RRP36, DCAF13
Complex 10297.1: PF4, ETFA, ETFB, ETFRF1, C8orf82
Complex 10298.1: NR0B2, ERO1B, DNAAF4, OXSM
Complex 10299.1: DDX39A, KIF1C, ZC3H11A, EIF4A3, SARNP, THOC5, DDX39B, RSPO1, NCBP3, THOC7, ALKBH5, CCDC9B, ALYREF, THOC6, C19orf47, THOC2, THOC1, THOC3, FYTTD1, POLDIP3, RBM27, CHTOP
Complex 10300.1: TUBA3C, CHRM3, ATP1A4, C5orf24
Complex 10301.1: GAS7, DST, FCHSD1, NCKIPSD
Complex 10302.1: NARS1, TCEA1, FEN1, IDH2, AARS1, YARS1, PIN1, VRK1, RBM12
Complex 10303.1: TBP, GTF2A1, GTF2A2, TBPL1, TAF7L, TAF8
Complex 10304.1: HSP90AA1, HSP90AB1, CTDSPL2, EDRF1, CDC37L1, UNC45B, STK35, TSSK6
Complex 10305.1: HSPB6, MAP1B, MAP1A, NOXO1, CAPN10
Complex 10306.1: PARN, NOP14, BYSL, ZCCHC9, RBM19
Complex 10307.1: NEMF, EIF5B, DEK, PRRC2A, G3BP1, PDAP1, UBAP2L, CAPRIN1, TSLIG3C, TSLIG3B, UBAP2, GIGYF2, YTHDF3, ZNF598, ZC3H7A, TSLIG3A, DDX1, TSLIG2, RTRAF, RTCB
Complex 10308.1: ZNF732, CLUH, MOS, WDR90, MCEE, TEKT3
Complex 10309.1: ABLIM3, LRRTM4, ZNF426
Complex 10310.1: TSC22D2, MYO7A, TSC22D1, TSC22D3, CA10, NRBP2, NRBP1, SH2B3, TSC22D4
Complex 10311.1: KDM1A, ZNF217, E2F6, EEF1AKMT4-ECE2, HDAC1, ZMYM3, GSE1, ZMYM4, MIDEAS, CCDC71, RCOR2, MIER2, RREB1, HDAC2, PHF21A, PHF21B, PWWP2A, TRERF1, PHF12, ZSCAN5A, DNTTIP1, ADNP, EHMT1, HMG20B, BAHCC1, RCOR3, RERE, ZMYM2, SFMBT1, RCOR1, CASP8AP2, TCF19
